Straboviridae DNA polymerase processivity component
KEGG ortholog K18943
Symbol: gp45

Pathways
  Viral replication (map03240)

Functional classification
  KEGG Orthology (KO) > Brite Hierarchies > Viral protein families > Viral proteins
  Viral proteins > dsDNA viruses (phages) > Escherichia phage

References
  Shamoo Y and Steitz TA. Building a replisome from interacting pieces: sliding clamp complexed to a peptide from DNA polymerase and a polymerase editing complex. Cell 99:155-66 (1999) PMID:10535734
